Novobiocic acid (cpd09217) in ModelSEED biochemistry

formula C22H20NO6, charge -1, mass 394.0; SMILES CC(C)=CCc1cc(C(=O)Nc2c([O-])c3ccc(O)c(C)c3oc2=O)ccc1O; InChIKey NMCFFEJWADWZTI-UHFFFAOYSA-M

Synonyms: 7-hydroxy-3-{[4-hydroxy-3-(3-methylbut-2-en-1-yl)benzoyl]amino}-8-methyl-2-oxo-2H-chromen-4-olate; N-(2,7-dihydroxy-8-methyl-4-oxo-4H-chromen-3-yl)-4-hydroxy-3-(3-methylbut-2-en-1-yl)benzamide; novobiocic acid anion

KEGG C12474; MetaCyc CPD-15415; ChEBI 73953

Formed in:
- ATP + 3-Dimethylallyl-4-hydroxybenzoate + 3-Amino-4,7-dihydroxy-8-methylcoumarin <=> PPi + AMP + Novobiocic acid (rxn04585)
- S-Adenosyl-L-methionine + 8-Demethylnovobiocic acid <=> S-Adenosyl-homocysteine + H+ + Novobiocic acid (rxn40248, EC 2.1.1.284)
Consumed in:
- Novobiocic acid + dTDP-5-dimethyl-L-lyxose => H+ + dTDP + Desmethyldescarbamoylnovobiocin (rxn04586, EC 2.4.1.302)